Class: enzyme

Members:
- aldehyde dehydrogenase 2 family member: ALDH2 (aldehyde dehydrogenase 2 family member)
- aldo-keto reductase family 1 member B: AKR1B1 (aldo-keto reductase family 1 member B)
- amine oxidase copper containing 3: AOC3 (amine oxidase copper containing 3)
- catalase: CAT (catalase)
- cysteine dioxygenase type 1: CDO1 (cysteine dioxygenase type 1)
- dihydrofolate reductase: DHFR (dihydrofolate reductase)
- dihydroorotate dehydrogenase (quinone): DHODH (dihydroorotate dehydrogenase (quinone))
- glutathione-disulfide reductase: GSR (glutathione-disulfide reductase)
- hydroxy-delta-5-steroid dehydrogenase, 3 beta- and steroid delta-isomerase 2: HSD3B2 (hydroxy-delta-5-steroid dehydrogenase, 3 beta- and steroid delta-isomerase 2)
- 4-hydroxyphenylpyruvate dioxygenase: HPD (4-hydroxyphenylpyruvate dioxygenase)
- hydroxysteroid 11-beta dehydrogenase 1: HSD11B1 (hydroxysteroid 11-beta dehydrogenase 1)
- hydroxysteroid 11-beta dehydrogenase 2: HSD11B2 (hydroxysteroid 11-beta dehydrogenase 2)
- hydroxysteroid 17-beta dehydrogenase 2: HSD17B2 (hydroxysteroid 17-beta dehydrogenase 2)
- hydroxysteroid 17-beta dehydrogenase 13: HSD17B13 (hydroxysteroid 17-beta dehydrogenase 13)
- inosine monophosphate dehydrogenase 1: IMPDH1 (inosine monophosphate dehydrogenase 1)
- inosine monophosphate dehydrogenase 2: IMPDH2 (inosine monophosphate dehydrogenase 2)
- myeloperoxidase: MPO (myeloperoxidase)
- sepiapterin reductase: SPR (sepiapterin reductase)
- steroid 5 alpha-reductase 2: SRD5A2 (steroid 5 alpha-reductase 2)
- tyrosinase: TYR (tyrosinase)
- vitamin K epoxide reductase complex subunit 1: VKORC1 (vitamin K epoxide reductase complex subunit 1)
- xanthine dehydrogenase: XDH (xanthine dehydrogenase)

Target family: Oxidoreductases